Organism: Bacillus subtilis 168
Source: SubtiWiki

Genes in order:
1. ykpA (BSU_14430): housekeeping subfamily F ABC ATPase
2. ykpB

Operon: ykpA to ykpB operon
